Simplified schematic representation of the affected pathways in an emerging honeybee worker that impact Varroa and DWV symptoms via their interactions
Varroa destructor parasitism has a greater effect on proteome changes than the deformed wing virus and activates TGF-β signaling pathways. Tomas Erban, et al. Sci Rep. 2019;9:9400. PMC6599063, F4

Simplified schematic representation of the affected pathways in an emerging honeybee worker that impact Varroa and DWV symptoms via their interactions. Multiple markers indicated that Varroa mite salivary compounds promote TGF-β signaling, which strengthens Smad2/3 pathway signaling, but alternative signaling pathways are propagated. Connection of the activated Wnt and Hippo pathways, which undergo crosstalk disruption, leads to aberrant tissue growth, which is the likely cause of the increased probability of wing deformity. Considering that Varroa overrides DWV-induced proteome changes, as shown in Fig. , this suggests that the mite suppresses mechanisms that normally facilitate DWV infection. Thus, there are conflicts in JAK/STAT and NF-κB signaling. We indicate the collective effect of Varroa and DWV on JNK, the domination of p53-induced apoptosis and that JAK/STAT is hyperactivated and the p53-BCL-6 feedback loop is disrupted. The cooperating effect is the facilitation of viral endocytosis by the mite. The activated Akt/mTOR (through upregulated p18/Lamtor1) pathway inhibits autophagy and recycling of cells damaged by ROS, which are activated by p53. The high number of damaged cells decreases the efficacy of ATP acquisition, resulting in loser cell status.

Candidate Homo sapiens genes, from OCR of the figure and alias matching: TRA, SMAD2, SMAD3, RAC1, MTOR, BCL6
